Organism: Brevibacterium helvolum

Member: Malto-oligosyltrehalose trehalohydrolase, gene treZ, UniProt O52520, EC 3.2.1.141
  hydrolysis of (1->4)-alpha-D-glucosidic linkage in 4-alpha-D-[(1->4)-alpha-D-glucanosyl]n trehalose to yield trehalose and (1->4)-alpha-D-glucan.
  Location: Cytoplasm

Pathway: trehalose biosynthesis (glycan biosynthesis) in Brevibacterium helvolum.
